Caption: A comparison of the V. harveyi and V. fischeri quorum-sensing systems. Parts of the pathway in V. fischeri are modeled after those described for V. harveyi and are described further in the text. The colors reflect proteins that are homologous between the two species. The acyl-HSL synthases are depicted as ovals. Although the V. fischeri AinS and LuxS proteins are homologous to LuxM and LuxS of V. harveyi, the acyl-HSL signaling molecules (represented by small circles) produced by the different bacteria are distinct. It is not known whether sRNAs are involved in bioluminescence control in V. fischeri. OM, outer membrane; IM, inner membrane.
Paper: Layers of Signaling in a Bacterium-Host Association. Karen L. Visick. J Bacteriol. 2005 Jun;187(11):3603-3606. PMC1112039, F1
Pathway figure: A comparison of the V
